Left side:
- dIMP [2'-deoxyinosine 5'-phosphate(2−)]: CHEBI:61194; formula C10H11N4O7P, charge -2; SMILES O=c1[nH]cnc2c1ncn2[C@H]1C[C@H](O)[C@@H](COP(=O)([O-])[O-])O1
- H2O [water]: CHEBI:15377; formula H2O, charge 0; SMILES O
Right side:
- 2-deoxy-D-ribose 5-phosphate [2-deoxy-D-ribofuranose 5-phosphate(2−)]: CHEBI:62877; formula C5H9O7P, charge -2; SMILES O=P([O-])([O-])OC[C@H]1OC(O)C[C@@H]1O
- hypoxanthine: CHEBI:17368; formula C5H4N4O, charge 0; SMILES O=c1[nH]cnc2nc[nH]c12
Reaction SMILES (left to right): O=C1NC=NC2=C1N=CN2[C@H]1C[C@H](O)[C@@H](COP(=O)([O-])[O-])O1.[H]O[H]>>O=P([O-])([O-])OC[C@H]1OC(O)C[C@@H]1O.O=C1NC=NC2=C1N/C=N\2
Status: approved, chemically balanced.

Literature: PMID:17234634

These participants make up RHEA:57828: dIMP + H2O = 2-deoxy-D-ribose 5-phosphate + hypoxanthine
Specific form of: a purine 2'-deoxyribonucleoside 5'-phosphate + H2O = a purine nucleobase + 2-deoxy-D-ribose 5-phosphate (RHEA:51132)
